EC 2.7.7.77: molybdenum cofactor guanylyltransferase (BRENDA)
BRENDA pathways: molybdenum cofactor biosynthesis
MetaCyc pathways: bis(guanylyl tungstenpterin) cofactor biosynthesis; cytidylyl molybdenum cofactor biosynthesis; guanylyl molybdenum cofactor biosynthesis

Protein in Escherichia coli: K-12 [Lake 2000]; mobA (P32173) (K-12) [Guse 2003]; mobA (P32173) [Neumann 2011]
Natural substrates and products in Escherichia coli: GTP + MoO2(OH)Dtpp-mP -> diphosphate + MoO2(OH)Dtpp-mGDP [Lake 2000, Guse 2003]
Substrates and products in Escherichia coli: GTP + molybdenum cofactor -> diphosphate + guanylyl molybdenum cofactor [Neumann 2011]
KM in Escherichia coli: 0.0065 mM for GTP (pH 7.2, temperature not specified in the publication, wild-type) [Neumann 2011]; 0.0455 mM for GTP (pH 7.2, temperature not specified in the publication, mutant L12T/G14A/P79L/A81T/G82S) [Neumann 2011]; 0.0489 mM for GTP (pH 7.2, temperature not specified in the publication, mutant L12T/G14A) [Neumann 2011]; 0.0706 mM for GTP (pH 7.2, temperature not specified in the publication, mutant P79L/A81T/G82S) [Neumann 2011]
kcat in Escherichia coli: 0.0016 s-1 for GTP (pH 7.2, temperature not specified in the publication, mutant L12T/G14A/P79L/A81T/G82S) [Neumann 2011]; 0.0041 s-1 for GTP (pH 7.2, temperature not specified in the publication, mutant P79L/A81T/G82S) [Neumann 2011]; 0.0048 s-1 for GTP (pH 7.2, temperature not specified in the publication, wild-type) [Neumann 2011]; 0.0053 s-1 for GTP (pH 7.2, temperature not specified in the publication, mutant L12T/G14A) [Neumann 2011]
Function in Escherichia coli: metabolism (molybdenum cofactor biosynthesis) [Lake 2000, Guse 2003]
Variants in Escherichia coli: D101A (inclusion bodies) [Guse 2003]; D101N (reduced activity) [Guse 2003]; G15L (inactive) [Guse 2003]; G22L (wild type activity) [Guse 2003]; G78L (wild type activity) [Guse 2003]; G82L (reduced activity) [Guse 2003]; K25A (reduced activity) [Guse 2003]; N180D (wild type activity) [Guse 2003]; N180D/N182D (wild type activity) [Guse 2003]; N182D (wild type activity) [Guse 2003]; R156A (reduced activity) [Guse 2003]; R19A (wild type activity) [Guse 2003]; L12T/G14A (Km (GTP) increased compared to wild-type, kcat slightly increased compared to wild-type, mutant shows 11-19 fold increased KD (GTP) dissociation constant compared to wild-type) [Neumann 2011]; L12T/G14A/P79L/A81T/G82S (Km (GTP) 7-10fold increased compared to wild-type, kcat 3fold decreased compared to wild-type,mutant shows 11-19 fold increased KD (GTP) dissociation constant compared to wild-type) [Neumann 2011]; hybrid protein consisting of N-terminal MobA protein and C-terminal MocA protein shows similar Km (GTP) compared to wild-type, and increased kcat compared to wild-type, mutant shows comparable KD (GTP) dissociation constant compared to wild-type. Compared to wild-type Apo-TorA and TorD only interact with hybrid proteins that contain the C terminus of MobA, but no interaction is identified with variants containing the C terminus of MocA [Neumann 2011]; hybrid protein consisting of N-terminal MocA protein and C-terminal MobA protein does not show any reactivity towards substrate GTP. Compared to wild-type Apo-TorA and TorD only interact with hybrid proteins that contain the C terminus of MobA, but no interaction is identified with variants containing the C terminus of MocA [Neumann 2011]; P79L/A81T/G82S (Km (GTP) increased compared to wild-type, kcat slightly decreased compared to wild-type, mutant shows 11-19 fold increased KD (GTP) dissociation constant compared to wild-type) [Neumann 2011]
pH optimum in Escherichia coli: 7.2 (assay at) [Neumann 2011]
Crystal structure in Escherichia coli: PDB 1FR9 and PDB 1FRW (complex with Mn-GTP) [Lake 2000]; wild type PDB file 1E5K [Guse 2003]
Cloning in Escherichia coli: in pT18 [Guse 2003]; expressed in Escherichia coli as a His-tagged fusion protein [Neumann 2011]
Purification in Escherichia coli: DEAE cellulose column, Cibacron blue affinity column, Superose-12 gel filtration column [Lake 2000]; nickel-nitrilotriacetic acid column [Guse 2003]; using Ni-NTA chromatography [Neumann 2011]
Names used in Escherichia coli: MobA [Lake 2000, Guse 2003, Neumann 2011]; Protein FA [Guse 2003]

Protein in Cereibacter sphaeroides: mobA (P95645) [Temple 2000]
Natural substrates and products in Cereibacter sphaeroides: GTP + MoO2(OH)Dtpp-mP -> diphosphate + MoO2(OH)Dtpp-mGDP [Temple 2000]
Activators (+) in Cereibacter sphaeroides: Mg2+ (required) [Temple 2000]
Function in Cereibacter sphaeroides: metabolism (molybdenum cofactor biosynthesis) [Temple 2000]
Cloning in Cereibacter sphaeroides: in pTrc 99A [Temple 2000]
Purification in Cereibacter sphaeroides: DEAE cellulose column, Cibacron blue affinity column, Superose-12 gel filtration column [Temple 2000]
Names used in Cereibacter sphaeroides: MobA [Temple 2000]

References:
[Temple 2000] Temple, C.A.; Rajagopalan, K.V. Mechanism of assembly of the Bis(Molybdopterin guanine dinucleotide)molybdenum cofactor in Rhodobacter sphaeroides dimethyl sulfoxide reductase (2000), J. Biol. Chem., 275, 40202-40210.
[Lake 2000] Lake, M.W.; Temple, C.A.; Rajagopalan, K.V.; Schindelin, H. The crystal structure of the Escherichia coli MobA protein provides insight into molybdopterin guanine dinucleotide biosynthesis (2000), J. Biol. Chem., 275, 40211-40217.
[Guse 2003] Guse, A.; Stevenson, C.E.; Kuper, J.; Buchanan, G.; Schwarz, G.; Giordano, G.; Magalon, A.; Mendel, R.R.; Lawson, D.M.; Palmer, T. Biochemical and structural analysis of the molybdenum cofactor biosynthesis protein MobA (2003), J. Biol. Chem., 278, 25302-25307.
[Neumann 2011] Neumann, M.; Seduk, F.; Iobbi-Nivol, C.; Leimkuhler, S. Molybdopterin dinucleotide biosynthesis in Escherichia coli: Identification of amino acid residues of molybdopterin dinucleotide transferases that determine specificity for binding of guanine or cytosine nucleotides (2011), J. Biol. Chem., 286, 1400-1408.